# SO4468 regulon

Organism: Shewanella oneidensis MR-1
Source: RegPrecise 3
Regulator type: Transcription factor
Regulation mode: repressor
Size: 2 genes in 2 operons
Method: comparative genomics reconstruction; positions are relative to the first gene's start codon

Regulated operons:
- SO4469. Site: CTAGACGACTGGTCTACTAA at -52 (score 6). Genes: SO4469 (SO_4469): Alcohol dehydrogenase, iron-containing.
- SO4468. Site: CTAGACGACTGGTCTAATTT at -38 (score 5.6). Genes: SO4468 (SO_4468): Transcriptional regulator, TetR family.

Regulator family: TetR
Regulator locus tag: SO_4468
Regulog: SO4468 - Shewanellaceae
